Pathway: tRNA-queuosine biosynthesis
Organism: Methylobacterium radiotolerans (strain ATCC 27329 / DSM 1819 / JCM 2831 / NBRC 15690 / NCIMB 10815 / 0-1)

Class: tRNA modification

Member: S-adenosylmethionine:tRNA ribosyltransferase-isomerase, gene queA (Mrad2831_0020), UniProt B1M584, EC 2.4.99.17
  7-aminomethyl-7-carbaguanosine(34) in tRNA + S-adenosyl-L-methionine = epoxyqueuosine(34) in tRNA + adenine + L-methionine + 2 H(+) [RHEA:32155]
  Location: Cytoplasm
  Evidence for the pathway: by sequence model
